SynGO synapse annotation of Prmt8
GO-CAM causal activity model. Organism: Rattus norvegicus.
Rationale: - PRMT is a family of enzymes that catalyze the addition of the methyl group to arginine residue of the substrate. - PRMT8 is required for synaptic plasticity in the hippocampus and memory formation. - Expression of PRMT8 is is largely restricted in the brain and is the only membrane-bound PRMT via N-terminal myristoylation. - Figure 1A: In situ hybridization of rat hippocampal neurons. Prmt8 mRNA puncta were found in dendrites. - Figure 1B: Western blot shows that PRMT8 protein is present in the synapse-enriched synaptoneurosome fraction from the forebrain - Figure 1C: Immunofluorescence staining of PRMT8 protein and PSD-95 in primary hippocampal neurons showed that PRMT8 exists as distinct puncta on dendrites and some PRMT8 puncta were partially overlapped with the postsynaptic protein PSD-95. - Figure 1D: Hippocampal neurons transfected with GFP-tagged PRMT8 or GFP, followed by staining with GFP antibody at 19 DIV. PRMT8 appeared as discrete puncta in the dendrite, and some were localized in the dendritic spine heads. -Figure 4A: Western blot in PRMT8 +/+ , +/- and -/- mice shows antibody specificity.. Experimental description: -Primary hippocampal and cortical neurons were dissociated from day 18 embryos of Sprague Dawley rats - Antibody: Rabbit polyclonal anti-PRMT8 (ICC) Thermo Fisher Scientific (discontinued) Cat#PA5-19846; RRID: AB_10985902 - For making FLAG-tagged PRMT8, the PRMT8 insert was amplified from synthetic full length human PRMT8, the PCR product was digested by EcoRI and KpnI and sub-cloned into the pEGFP-N1 vector.

Annotated activities:
1. activity of Prmt8 [cell fractionation, cell-based assay, confocal microscopy, immunodetection assay, qualitative western immunoblotting: PMID 32521269]
   occurs in: postsynapse (part of glutamatergic synapse (part of hippocampal formation)) [PMID 32521269]

Gene products: Prmt8